FAM133B (Homo sapiens): relations recorded in Comparative Toxicogenomics Database
Pathway Commons computed the links between genes from records about chemicals. Many just mean that two genes share a chemical or a treatment in the cited papers.

FAM133B has its expression controlled by INS [PMID 28628672].
FAM133B is affected by 2-methylcholine [PMID 21179406]; 3-isobutyl-1-methyl-7H-xanthine [PMID 28628672]; 4,4'-sulfonyldiphenol [PMID 28628672]; Arsenic [PMID 25304211]; FR900359 [PMID 37730182]; Lactic Acid [PMID 30851411]; N(alpha)-methyl-L-tryptophan [PMID 31054353]; Resveratrol [PMID 23557933]; acrolein [PMID 32699268, 32845096]; aflatoxin B1 [PMID 27153756]; alpha-pinene [PMID 32699268]; aristolochic acid A [PMID 33212167]; benzo[a]pyrene diol epoxide I [PMID 26238291]; cisplatin [PMID 27392435]; dexamethasone [PMID 28628672]; diethylstilbestrol [PMID 36621641]; indometacin [PMID 28628672]; ozone [PMID 32699268, 32845096]; perfluorooctane-1-sulfonic acid [PMID 27153767]; sunitinib [PMID 31533062]; trichostatin A [PMID 24935251]; valproic acid [PMID 27188386, 29154799]; volatile organic compound [PMID 32699268].